Organism: Homo sapiens

Regulation collected from pathway and interaction resources:
1. KLF2 (Krueppel-like factor 2) induces transcription of [this gene product] [TransmiR; PMID 25248747, 26644403]
2. RELA (Transcription factor p65) activates (majority of sources) or inhibits [this gene product] [TransmiR; PMID 25200074, 25757558]
3. AGO2 (Protein argonaute-2) regulates transcription of [this gene product] [TransmiR; PMID 22849433]
4. CTNNB1 (Catenin beta-1) induces transcription of [this gene product] [TransmiR; PMID 27285761]
5. DNMT1 (DNA (cytosine-5)-methyltransferase 1) represses transcription of [this gene product] [TransmiR; PMID 26258416]
6. EP300 (Histone acetyltransferase p300) induces transcription of [this gene product] [TransmiR; PMID 26644403]
7. HNF4A (Hepatocyte nuclear factor 4-alpha) induces transcription of [this gene product] [TransmiR; PMID 25435958]
8. ITGB3 (Integrin beta-3) represses transcription of [this gene product] [TransmiR; PMID 23159943]
9. KLF4 (Krueppel-like factor 4) induces transcription of [this gene product] [TransmiR; PMID 26644403]
10. LEF1 (Lymphoid enhancer-binding factor 1) induces transcription of [this gene product] [TransmiR; PMID 27285761]
11. LIN28A (Protein lin-28 homolog A) represses transcription of [this gene product] [TransmiR; PMID 23079661]
12. MYC (Myc proto-oncogene protein) regulates transcription of [this gene product] [TransmiR; PMID 23079661]
13. MYOD1 (Myoblast determination protein 1) induces transcription of [this gene product] [TransmiR; PMID 25435958]
14. NFKB1 (Nuclear factor NF-kappa-B p105 subunit) induces transcription of [this gene product] [TransmiR; PMID 26935950]
15. STAT3 (Signal transducer and activator of transcription 3) represses transcription of [this gene product] [TransmiR; PMID 26258416]
16. TP53 (Cellular tumor antigen p53) represses transcription of [this gene product] [TransmiR; PMID 25757558]

Target: hsa-miR-150
Identifier: MIMAT0000451